Relations of Homo sapiens NPR1 in Comparative Toxicogenomics Database, through Pathway Commons
This database curates links between chemicals and genes. Its gene-to-gene pairs are inferred by rule, often only because both genes are linked to the same chemical, so the cited papers may not show a direct effect.

NPR1 has its expression controlled by PPARA [PMID 19710929].
NPR1 is affected by 17beta-estradiol [PMID 31614463]; 2-palmitoylglycerol [PMID 37199045]; 4,4'-sulfonyldiphenol [PMID 31601247]; Glucose [PMID 31655124]; Lasiocarpine [PMID 30465738]; Resveratrol [PMID 23557933]; acetylsalicylic acid [PMID 11906190]; aflatoxin B1 [PMID 32234424]; all-trans-retinoic acid [PMID 21934132]; benzo[a]pyrene [PMID 27901495, 32234424]; bisphenol A [PMID 25181051, 27685785, 31601247, 32156529]; cisplatin [PMID 27392435]; cyclosporin A [PMID 20106945]; dexamethasone [PMID 25047013]; disodium selenite [PMID 18175754]; genistein [PMID 16399490]; hydralazine [PMID 17183730]; nickel atom [PMID 14575637]; niclosamide [PMID 36318118]; pirinixic acid [PMID 19710929]; silicon dioxide [PMID 25895662]; sodium arsenite [PMID 29301061]; titanium dioxide [PMID 34973136]; trichostatin A [PMID 14575637]; triclosan [PMID 30510588].
NPR1 is affected by valproic acid [PMID 17183730].